Regulator: TCF4 (transcription factor 4)
Organism: Homo sapiens
Source: CollecTRI2
Regulator class: DNA-binding transcription factor
Content: signed links from curated resources and from text mining of abstracts (ExTRI2); counts in brackets are statements of an increase or a decrease

Activated targets (193):
- ABCB1: ExTRI2, TRRUST, SIGNOR, DoRothEA_A (8 up, 0 down); PMID 20459685, 10987283, 20455852, 23354914, 4842754, 36330477, 24869759
- ABCD2: ExTRI2 (2 up, 0 down); PMID 23437103
- ABCG2: ExTRI2; PMID 26122848
- AFP: ExTRI2; PMID 36551548
- AJUBA: ExTRI2; PMID 32802179
- AKT2: ExTRI2; PMID 21636708, 26711268
- AMHR2: ExTRI2; PMID 12724325
- APCDD1: ExTRI2; PMID 12384519
- ASCL2: ExTRI2; PMID 30017821, 27292638
- ATF3: ExTRI2; PMID 29966001
- ATG7: ExTRI2; PMID 26986900
- AXIN1: ExTRI2; PMID 22761862
- AXIN2: ExTRI2 (4 up, 0 down); PMID 12711682, 24447505, 11940574, 28500235, 26947016, 33635162
- BAX: ExTRI2; PMID 21184732
- BCL2: ExTRI2, TRRUST (2 up, 0 down); PMID 23671559, 24718784, 33777218, 30575820, 18680107
- BCL2L2: ExTRI2 (3 up, 0 down); PMID 19124064
- BDNF: ExTRI2; PMID 36316156, 22198686
- BIRC5: ExTRI2, TRRUST (3 up, 0 down); PMID 19131553, 19662654, 19778454, 19263440, 12885482
- BIRC7: ExTRI2; PMID 17660948
- BMP2 (bone morphogenetic protein 2): ExTRI2 (2 up, 0 down); PMID 23032104
- BOK: ExTRI2; PMID 21184732
- CCL2: ExTRI2 (6 up, 0 down); PMID 34580284, 16003740, 30970512, 32991950
- CCND1: ExTRI2, TRRUST, SIGNOR, DoRothEA_A (36 up, 1 down); PMID 20459685, 19662654, 19778454, 27121661, 16569639, 25650661, 25482131, 15026412 and 47 more
- CD24 (CD24 molecule): ExTRI2, GEREDB (2 up, 1 down); PMID 16532032, 19998456
- CD274: ExTRI2; PMID 34385594, 31881947
- CD36: Pavlidis2021; PMID 25721714
- CD44: ExTRI2, TRRUST (5 up, 0 down); PMID 16311123, 11470825, 10027409, 26845447, 36330477
- CDC6 (cell division cycle 6): ExTRI2; PMID 33951279
- CDH1: ExTRI2, GEREDB (4 up, 1 down); PMID 19443654, 30097457, 37380081, 37969834, 35897813
- CDK1: ExTRI2; PMID 33951279
- CDX1: ExTRI2 (3 up, 0 down); PMID 11997022, 17893322, 10934025
- CDX2: ExTRI2, GEREDB; PMID 18655789
- CFTR: GEREDB; PMID 17848139
- CHD6: ExTRI2; PMID 36473865
- CLDN1: ExTRI2 (2 up, 0 down); PMID 22719836, 11939410
- CLDN2: ExTRI2, GEREDB; PMID 14751232
- CLEC4C: ExTRI2, TRRUST (2 up, 0 down); PMID 20483924, 33431694
- CNTNAP2: ExTRI2, TRRUST, SIGNOR (4 up, 0 down); PMID 22777675
- COPS5: ExTRI2, NTNU Curated (4 up, 0 down); PMID 18593980, 21935931
- CSF3: ExTRI2; PMID 25639867
- CT45A2 (cancer/testis antigen family 45 member A2): ExTRI2; PMID 31322286
- CTNNB1: ExTRI2 (12 up, 0 down); PMID 19347947, 32486480, 24846398, 33458917, 16051482, 33490150, 20026641, 29434695 and 9 more
- CXCL8: ExTRI2, CytReg (7 up, 0 down); PMID 26123998, 12200448, 32818703, 30188700
- DCLK1: ExTRI2; PMID 29254234
- DCLK2: ExTRI2; PMID 36477947
- DCT: Pavlidis2021 (0 up, 2 down); PMID 11382753
- DDIT3: ExTRI2; PMID 35845184
- DDX5: ExTRI2; PMID 25499975
- DIXDC1: ExTRI2; PMID 29462209
- DKK1: ExTRI2 (2 up, 0 down); PMID 15592505, 19059704
- EDN1: ExTRI2 (5 up, 0 down); PMID 16291872, 15558022
- EEF1A2: ExTRI2; PMID 33472046
- EGFL7: ExTRI2; PMID 27725228
- EGR1: ExTRI2; PMID 37738652
- EIF4EBP1: ExTRI2; PMID 20589738
- EN1: ExTRI2; PMID 29650976
- ENAH: ExTRI2; PMID 22615875
- ENC1: ExTRI2, GEREDB (5 up, 0 down); PMID 11691783, 34362881
- EPHA4: ExTRI2; PMID 30097457
- EPHB2 (EPH receptor B2): ExTRI2; PMID 17906625, 19621336, 30017821, 16272170
- EPHB3: ExTRI2; PMID 17906625, 33635162
- F7 (coagulation factor VII): ExTRI2; PMID 22848420
- FERMT2: ExTRI2; PMID 35244769
- FGF19: ExTRI2; PMID 35133032
- FGF21: ExTRI2 (2 up, 0 down); PMID 29434695, 29962431
- FGFR3: ExTRI2; PMID 24619956
- FLOT2: ExTRI2; PMID 35173544
- FMOD (fibromodulin): ExTRI2; PMID 31824307
- FN1: ExTRI2 (6 up, 0 down); PMID 15578569, 12428226
- FST: ExTRI2, TRRUST (2 up, 0 down); PMID 24667650, 18948405
- FUT8: ExTRI2; PMID 36697118
- GAST: ExTRI2; PMID 10953028, 15292219
- GLCE: ExTRI2, GEREDB (6 up, 0 down); PMID 15853773, 22805760
- GLI1: ExTRI2 (3 up, 0 down); PMID 30186446
- GLI2: ExTRI2; PMID 25359619
- GPC3: ExTRI2; PMID 36551548
- GPLD1: ExTRI2; PMID 20711340
- GPT2: ExTRI2 (2 up, 0 down); PMID 30765862, 35476997
- GPX4: ExTRI2; PMID 35534546
- HAMP: ExTRI2 (2 up, 0 down); PMID 36062805
- HHIP: ExTRI2; PMID 16475173
- HNF1A: ExTRI2; PMID 30145863
- HNF4A: ExTRI2 (6 up, 0 down); PMID 15026412, 32486480, 20026641, 24846398, 11149923, 15271658, 26069697, 11739494
- HOXB9 (homeobox B9): ExTRI2; PMID 25056121, 26926958
- HSPA5: ExTRI2; PMID 37757654
- IGHM: ExTRI2; PMID 31217338
- IRS1: ExTRI2; PMID 33336396
- ITGBL1: ExTRI2; PMID 37192621
- JAG1: ExTRI2; PMID 19622776
- JPX: ExTRI2; PMID 37106379
- KCNA1: ExTRI2 (2 up, 0 down); PMID 36069070
- KIFC1: ExTRI2 (5 up, 0 down); PMID 31340839, 31666105, 33863368
- LAMC2: ExTRI2 (2 up, 0 down); PMID 26387539, 22080605
- LDHA: ExTRI2 (2 up, 0 down); PMID 37733267, 34743698
- LECT2: ExTRI2; PMID 36639009
- LEF1 (lymphoid enhancer binding factor 1): ExTRI2, GEREDB, Pavlidis2021 (6 up, 0 down); PMID 20802155, 17335794, 31174562, 17893322, 26947016, 11751639
- LEP (leptin): GEREDB; PMID 12861022
- LGR5: ExTRI2, TRRUST (4 up, 0 down); PMID 21436631, 34826093, 29396428, 30017821
- MAP1LC3A: ExTRI2; PMID 29581853
- MAP4K1: ExTRI2; PMID 22801218
- MAPK8: ExTRI2; PMID 22801218
- METTL14: ExTRI2; PMID 34916487
- MGMT: ExTRI2; PMID 37793472
- MIR125B1: ExTRI2; PMID 26968260
- MIR200B (microRNA 200b): ExTRI2; PMID 31754475
- MIR301A: ExTRI2; PMID 27006177
- MIR940: ExTRI2; PMID 35140333
- MMP13: ExTRI2; PMID 27122313
- MMP14: ExTRI2; PMID 22080605
- MMP15: ExTRI2 (2 up, 0 down); PMID 27046058, 31805518
- MMP2: ExTRI2; PMID 18442194, 25537897
- MMP7: ExTRI2 (6 up, 0 down); PMID 10514384, 26845447, 35852664, 19407216, 33364056, 10362259, 29462209, 30451112 and 1 more
- MSX1: ExTRI2; PMID 17727834
- MSX2: ExTRI2; PMID 21499300
- MUC4 (mucin 4, cell surface associated): ExTRI2; PMID 26526617
- MYC: ExTRI2, TRRUST, SIGNOR, NTNU Curated (38 up, 8 down); PMID 21533051, 15928669, 19561604, 19662654, 19778454, 18852287, 20133699, 16954380 and 54 more
- MYF5: ExTRI2; PMID 21252233
- MYOG: ExTRI2; PMID 23717433
- NANOG: ExTRI2 (2 up, 0 down); PMID 22851508
- NFE2L2 (NFE2 like bZIP transcription factor 2): ExTRI2; PMID 32121537
- NOTCH2 (notch receptor 2): ExTRI2; PMID 21437251
- NOTUM (notum, palmitoleoyl-protein carboxylesterase): ExTRI2, TRRUST (2 up, 0 down); PMID 18429952
- NOX4: ExTRI2 (2 up, 0 down); PMID 37368156
- NPPA: ExTRI2; PMID 36302622, 35029280
- NPY1R: ExTRI2; PMID 35401881
- NRXN1: ExTRI2, TRRUST, SIGNOR, DoRothEA_A (5 up, 0 down); PMID 22777675, 36135330, 32071599
- NUPR1: ExTRI2; PMID 19946894
- PCNA (proliferating cell nuclear antigen): ExTRI2 (2 up, 0 down); PMID 35278611, 37969834
- PDC: ExTRI2 (2 up, 0 down); PMID 33431694, 30410494
- PDP1: ExTRI2; PMID 37738652
- PLAU (plasminogen activator, urokinase): ExTRI2; PMID 20804741
- PLD1: ExTRI2, TRRUST (2 up, 0 down); PMID 20442281, 27793841
- PRAP1: ExTRI2; PMID 26387539
- PRC1: ExTRI2; PMID 30145863
- PSAT1 (phosphoserine aminotransferase 1): ExTRI2; PMID 31810937
- PTGS2: ExTRI2 (3 up, 0 down); PMID 17962194, 11396184, 29462209
- PTHLH: ExTRI2 (10 up, 0 down); PMID 35406121, 36854496, 25359619, 35897813
- RAB27B: ExTRI2; PMID 30980673
- RBL2: ExTRI2; PMID 15077166
- RBM24: ExTRI2; PMID 34021255
- RELA: ExTRI2; PMID 31351496
- RHBG: ExTRI2; PMID 26029888
- RMRP: ExTRI2; PMID 34657141
- RNF43 (ring finger protein 43): ExTRI2; PMID 24466159, 29021137, 30017821
- RPL29: ExTRI2; PMID 16475173
- S100A4: ExTRI2; PMID 36008464
- SCUBE3 (signal peptide, CUB domain and EGF like domain containing 3): ExTRI2; PMID 38109990
- SETDB1 (SET domain bifurcated histone lysine methyltransferase 1): ExTRI2 (2 up, 0 down); PMID 33044755
- SHMT2: ExTRI2; PMID 33456583
- SKP2: ExTRI2, TRRUST; PMID 19174556, 36854722
- SLC1A4: ExTRI2; PMID 24052624
- SLC1A5: ExTRI2; PMID 24052624
- SLC2A3: ExTRI2; PMID 28923827, 32581551
- SLC31A1: ExTRI2; PMID 37358225
- SLC3A2: ExTRI2; PMID 24052624
- SLTM: ExTRI2; PMID 29462209
- SMC3: ExTRI2 (3 up, 0 down); PMID 12651860
- SMO (smoothened, frizzled class receptor): ExTRI2 (3 up, 0 down); PMID 30186446
- SMYD3: ExTRI2; PMID 29746925
- SNAI2: ExTRI2 (2 up, 0 down); PMID 19443654, 20128911, 26619963
- SOX17: ExTRI2; PMID 23824574
- SOX7: ExTRI2; PMID 27058905
- SOX9: ExTRI2, SIGNOR, GEREDB (3 up, 0 down); PMID 15240568
- SPP1: ExTRI2 (9 up, 6 down); PMID 21772333, 11454716, 16204248, 12650610, 32819387, 28978514, 29254164, 11313926 and 3 more
- SQLE (squalene epoxidase): ExTRI2; PMID 34362881
- SRPRB: ExTRI2; PMID 16425294
- SRSF3: ExTRI2, GEREDB (2 up, 0 down); PMID 18952824, 19602482
- SSTR2: ExTRI2, SIGNOR, NTNU Curated (4 up, 0 down); PMID 10207097
- STARD7: ExTRI2 (2 up, 0 down); PMID 37191369
- TDO2: ExTRI2; PMID 35537038
- TF: GEREDB; PMID 16425294
- TGFB3: ExTRI2; PMID 18799618
- TIGIT: ExTRI2; PMID 36250467
- TIMP1: ExTRI2; PMID 23038674
- TMEM65: ExTRI2; PMID 36473865
- TNFRSF10C: ExTRI2; PMID 26717875
- TNFRSF10D: ExTRI2; PMID 26717875
- TNFRSF11B: ExTRI2; PMID 18676739, 26717875
- TP53: ExTRI2; PMID 15077166
- TP63: ExTRI2 (2 up, 0 down); PMID 22232078
- TWIST1: ExTRI2 (4 up, 0 down); PMID 35861841, 33496879, 33777218, 36797281
- TYR: Pavlidis2021 (0 up, 2 down); PMID 11382753
- TYRP1: Pavlidis2021 (0 up, 2 down); PMID 11382753
- UBE2B: ExTRI2; PMID 17050667
- USP1: ExTRI2; PMID 30425057
- VASP: ExTRI2; PMID 31831834
- VCAN: ExTRI2, TRRUST (2 up, 0 down); PMID 19269971, 15668231, 23099107
- VEGFA: ExTRI2, TRRUST, NTNU Curated (3 up, 0 down); PMID 15940626, 18952601, 18948622, 24718784, 37969834
- VIM: ExTRI2, TRRUST, GEREDB, DoRothEA_A (5 up, 0 down); PMID 12750294, 26947016, 22552774, 35897813
- YAP1: ExTRI2; PMID 22337891, 27520449
- ZBP1: ExTRI2; PMID 18490442
- ZEB1: ExTRI2 (11 up, 1 down); PMID 31933004, 30097457, 22080605, 31815037, 37380081, 27572476, 36223833, 31754475 and 1 more
- ZEB2: ExTRI2; PMID 31933004, 24058414

Repressed targets (68):
- AKT1 (AKT serine/threonine kinase 1): ExTRI2; PMID 21720709, 26025205, 31298542
- AR (androgen receptor): ExTRI2; PMID 12799378
- ARRDC4 (arrestin domain containing 4): ExTRI2; PMID 34916487
- ASCL1 (achaete-scute family bHLH transcription factor 1): ExTRI2; PMID 33804772
- ATP2A3 (ATPase sarcoplasmic/endoplasmic reticulum Ca2+ transporting 3): ExTRI2 (0 up, 2 down); PMID 15972967, 17127848
- BACE1 (beta-secretase 1): ExTRI2 (0 up, 2 down); PMID 25384422
- BAMBI (BMP and activin membrane bound inhibitor): ExTRI2, GEREDB (1 up, 1 down); PMID 14660579
- BMP4 (bone morphogenetic protein 4): ExTRI2; PMID 24952462, 17919533
- BMP7 (bone morphogenetic protein 7): ExTRI2, Pavlidis2021 (0 up, 3 down); PMID 27752241
- CDK4 (cyclin dependent kinase 4): ExTRI2; PMID 29298515
- CDKN1A (cyclin dependent kinase inhibitor 1A): ExTRI2, GEREDB, NTNU Curated, Pavlidis2021 (4 up, 4 down); PMID 19394332, 20947825, 12408868, 27129219, 18593917, 17122440, 32348770
- CDKN1B (cyclin dependent kinase inhibitor 1B): ExTRI2; PMID 32348770
- CDKN1C (cyclin dependent kinase inhibitor 1C): ExTRI2, NTNU Curated (3 up, 2 down); PMID 24396065, 22232078
- CDKN2A (cyclin dependent kinase inhibitor 2A): ExTRI2 (1 up, 1 down); PMID 18951899, 15111320
- CLDN7 (claudin 7): ExTRI2, GEREDB (0 up, 4 down); PMID 18519685
- DAPK2 (death associated protein kinase 2): ExTRI2; PMID 18957423
- DKK4 (dickkopf Wnt signaling pathway inhibitor 4): ExTRI2; PMID 19059704
- E2F4 (E2F transcription factor 4): ExTRI2; PMID 17121828
- FGF10 (fibroblast growth factor 10): ExTRI2; PMID 17919533
- FOXO4 (forkhead box O4): ExTRI2; PMID 23029137
- GCG (glucagon): ExTRI2; PMID 34481875
- GPNMB (glycoprotein nmb): ExTRI2; PMID 35072947
- HCFC1 (host cell factor C1): ExTRI2; PMID 12799378
- HECA (HECA ribonucleoprotein granule regulator): ExTRI2, TRRUST (0 up, 3 down); PMID 22100912, 26356417
- HES1 (hes family bHLH transcription factor 1): ExTRI2; PMID 37952154
- HOXB13 (homeobox B13): ExTRI2; PMID 31815008
- ID1 (inhibitor of DNA binding 1): ExTRI2; PMID 35897813
- ID2 (inhibitor of DNA binding 2): ExTRI2, GEREDB (0 up, 2 down); PMID 20603605, 11572874
- IHH (Indian hedgehog signaling molecule): ExTRI2; PMID 14770182
- IL12B (interleukin 12B): ExTRI2; PMID 34348977
- IL1B (interleukin 1 beta): ExTRI2; PMID 34348977
- IL23A (interleukin 23 subunit alpha): ExTRI2; PMID 34348977
- IL2RA (interleukin 2 receptor subunit alpha): GEREDB, Pavlidis2021 (0 up, 3 down); PMID 16126178
- IL6 (interleukin 6): ExTRI2 (1 up, 1 down); PMID 23603903, 34348977
- IL9 (interleukin 9): ExTRI2 (1 up, 1 down); PMID 37867222
- IVL (involucrin): ExTRI2; PMID 28921696
- JARID2 (jumonji and AT-rich interaction domain containing 2): ExTRI2; PMID 32135463
- KCND3 (potassium voltage-gated channel subfamily D member 3): ExTRI2; PMID 37880339
- KCNQ1 (potassium voltage-gated channel subfamily Q member 1): ExTRI2 (0 up, 3 down); PMID 26971948, 28032012, 28373572
- KDR (kinase insert domain receptor): NTNU Curated (0 up, 3 down); PMID 21722264, 19029143
- KLF4 (KLF transcription factor 4): ExTRI2, TRRUST; PMID 18977346
- KRT1 (keratin 1): ExTRI2; PMID 28921696, 31805518
- KRT14 (keratin 14): ExTRI2; PMID 28921696, 31805518
- LINC01189 (long independently transcribed non-coding RNA 1189): ExTRI2; PMID 34513288
- MAPK14 (mitogen-activated protein kinase 14): ExTRI2; PMID 34348977
- MIR106B (microRNA 106b): ExTRI2; PMID 34481875
- MIR132 (microRNA 132): ExTRI2; PMID 28921929
- MIR145 (microRNA 145): ExTRI2 (0 up, 2 down); PMID 28921929
- MIR26B (microRNA 26b): ExTRI2; PMID 33871149
- MITF (melanocyte inducing transcription factor): ExTRI2, TRRUST, GEREDB, Pavlidis2021 (0 up, 6 down); PMID 21519923, 11382753
- MYOD1 (myogenic differentiation 1): ExTRI2 (1 up, 1 down); PMID 8631961, 18948405
- NHERF1 (NHERF family PDZ scaffold protein 1): ExTRI2; PMID 29551770
- NKX2-2 (NK2 homeobox 2): ExTRI2; PMID 21775418, 16950124
- NUP62 (nucleoporin 62): ExTRI2; PMID 26986900
- PLAUR (plasminogen activator, urokinase receptor): ExTRI2; PMID 19784072, 14990988
- POSTN (periostin): ExTRI2; PMID 37507199
- PPARD (peroxisome proliferator activated receptor delta): ExTRI2; PMID 10555149, 11470825
- PPARG (peroxisome proliferator activated receptor gamma): ExTRI2 (0 up, 2 down); PMID 32976570, 18203713, 15665104
- PTEN (phosphatase and tensin homolog): TRRUST; PMID 21132538
- RAE1 (ribonucleic acid export 1): ExTRI2; PMID 33484773
- SCARA5 (scavenger receptor class A member 5): ExTRI2 (0 up, 2 down); PMID 27793664, 30249289
- SCN10A (sodium voltage-gated channel alpha subunit 10): ExTRI2 (1 up, 6 down); PMID 32045596, 36224259, 26971948, 28032012
- SCN5A (sodium voltage-gated channel alpha subunit 5): ExTRI2 (0 up, 7 down); PMID 27068063, 31125668, 32046907, 37880339
- SOX2 (SRY-box transcription factor 2): ExTRI2; PMID 33422939
- SOX6 (SRY-box transcription factor 6): ExTRI2; PMID 35373860
- SQSTM1 (sequestosome 1): ExTRI2 (0 up, 2 down); PMID 23736261, 29313411
- TNF (tumor necrosis factor): ExTRI2; PMID 34348977
- VDR (vitamin D receptor): ExTRI2; PMID 11470825

Targets with no sign in the literature, given a positive sign by the database's default rules (83):
- PHB1 (prohibitin 1): ExTRI2; PMID 28440457
- FGF18 (fibroblast growth factor 18): ExTRI2; PMID 17158875, 14559787
- JUN (Jun proto-oncogene, AP-1 transcription factor subunit): ExTRI2, TRRUST; PMID 19671687, 16007074, 19521338, 12584176
- ATOH1 (atonal bHLH transcription factor 1): ExTRI2; PMID 16569639
- SUZ12 (SUZ12 polycomb repressive complex 2 subunit): ExTRI2; PMID 12533679
- OLIG2 (oligodendrocyte transcription factor 2): ExTRI2; PMID 21775418
- BRI3 (brain protein I3): ExTRI2; PMID 20538055
- LINC01278 (long independently transcribed non-coding RNA 1278): ExTRI2; PMID 32372060
- FUS (FUS DNA/RNA binding protein): ExTRI2; PMID 36697118
- GAS1 (growth arrest specific 1): ExTRI2; PMID 37533188
- FOS (Fos proto-oncogene, AP-1 transcription factor subunit): ExTRI2; PMID 22108803, 21868677
- PPP3CA (protein phosphatase 3 catalytic subunit alpha): ExTRI2; PMID 25641762, 22540002
- VTI1A (vesicle transport through interaction with t-SNAREs 1A): ExTRI2; PMID 29975781
- CCR2 (C-C motif chemokine receptor 2): ExTRI2; PMID 34580284
- MMP26 (matrix metallopeptidase 26): ExTRI2; PMID 15006646
- UCHL1 (ubiquitin C-terminal hydrolase L1): ExTRI2; PMID 19536331
- FOXM1 (forkhead box M1): ExTRI2; PMID 36997114
- CNIH3 (cornichon family AMPA receptor auxiliary protein 3): ExTRI2; PMID 31081034
- STAT3 (signal transducer and activator of transcription 3): ExTRI2; PMID 25832656, 18602747
- FASLG (Fas ligand): ExTRI2; PMID 22022540
- ADGRE5 (adhesion G protein-coupled receptor E5): ExTRI2; PMID 16929497
- CHRNB4 (cholinergic receptor nicotinic beta 4 subunit): ExTRI2; PMID 29228394
- RET (ret proto-oncogene): ExTRI2; PMID 19621336
- IGFBP6 (insulin like growth factor binding protein 6): TFactS
- NOS2 (nitric oxide synthase 2): ExTRI2; PMID 11935128
- POU5F1 (POU class 5 homeobox 1): ExTRI2; PMID 24718784
- NLK (nemo like kinase): ExTRI2; PMID 23416699
- HMGA1 (high mobility group AT-hook 1): ExTRI2; PMID 22961697, 31340839, 31666105, 33863368
- TCF4 (transcription factor 4): ExTRI2; PMID 21245398
- SF1 (splicing factor 1): GEREDB; PMID 17383426
- WNT7B (Wnt family member 7B): ExTRI2; PMID 31845732
- CYP19A1 (cytochrome P450 family 19 subfamily A member 1): ExTRI2; PMID 36902090
- SGK1 (serum/glucocorticoid regulated kinase 1): ExTRI2; PMID 27520449
- HSF2 (heat shock transcription factor 2): ExTRI2; PMID 20538055
- HOTAIR (HOX transcript antisense RNA): ExTRI2; PMID 25883211
- SETD1A (SET domain containing 1A, histone lysine methyltransferase): ExTRI2; PMID 29228394
- DCLK3 (doublecortin like kinase 3): ExTRI2; PMID 37340227
- CD47 (CD47 molecule): ExTRI2; PMID 29463646
- DEFA5 (defensin alpha 5): ExTRI2, TRRUST; PMID 19221600, 19850516, 17709525
- MMP11 (matrix metallopeptidase 11): ExTRI2; PMID 1681116
- MIR181A2 (microRNA 181a-2): ExTRI2; PMID 21711587
- MMP1 (matrix metallopeptidase 1): ExTRI2; PMID 31805518
- SNCG (synuclein gamma): GEREDB; PMID 19009586
- TCF12 (transcription factor 12): ExTRI2; PMID 16888348
- MIR181B2 (microRNA 181b-2): ExTRI2; PMID 21711587
- TGFA (transforming growth factor alpha): ExTRI2; PMID 21145869
- RIMBP2 (RIMS binding protein 2): ExTRI2; PMID 37573005, 36712024
- MIR100HG (mir-100-let-7a-2-mir-125b-1 cluster host gene): ExTRI2; PMID 35247921
- CKS2 (CDC28 protein kinase regulatory subunit 2): ExTRI2; PMID 26156959
- CHRNA3 (cholinergic receptor nicotinic alpha 3 subunit): ExTRI2; PMID 29228394
- SNAI1 (snail family transcriptional repressor 1): ExTRI2; PMID 33496879
- WNT4 (Wnt family member 4): TRRUST; PMID 21436631
- SMC2 (structural maintenance of chromosomes 2): ExTRI2; PMID 23095742
- UBE3A (ubiquitin protein ligase E3A): ExTRI2; PMID 24058414
- KIF23 (kinesin family member 23): ExTRI2; PMID 27013586
- CHRNA5 (cholinergic receptor nicotinic alpha 5 subunit): ExTRI2; PMID 29228394
- WNT8B (Wnt family member 8B): ExTRI2; PMID 31761677
- CCNB1 (cyclin B1): ExTRI2; PMID 11598051
- TBX3 (T-box transcription factor 3): ExTRI2; PMID 32046907
- NTSR1 (neurotensin receptor 1): TFactS
- CDH2 (cadherin 2): ExTRI2; PMID 26947016, 35897813
- EIF4E (eukaryotic translation initiation factor 4E): ExTRI2; PMID 10229202
- TCF7 (transcription factor 7): ExTRI2; PMID 10489374, 11470825
- BOP1 (BOP1 ribosomal biogenesis factor): ExTRI2; PMID 26156959
- BCKDHB (branched chain keto acid dehydrogenase E1 subunit beta): ExTRI2; PMID 11222711
- GNRH1 (gonadotropin releasing hormone 1): ExTRI2; PMID 25550940
- PTTG1 (PTTG1 regulator of sister chromatid separation, securin): ExTRI2; PMID 15514942
- MIR944 (microRNA 944): ExTRI2; PMID 36697118
- RRAGD (Ras related GTP binding D): ExTRI2; PMID 28619945
- NR4A1 (nuclear receptor subfamily 4 group A member 1): ExTRI2; PMID 28674186
- TMPO (thymopoietin): ExTRI2; PMID 33422939
- BEST1 (bestrophin 1): ExTRI2, GEREDB; PMID 18849347
- GADD45G (growth arrest and DNA damage inducible gamma): ExTRI2; PMID 28951451
- EPCAM (epithelial cell adhesion molecule): ExTRI2; PMID 18006828
- TCF3 (transcription factor 3): ExTRI2; PMID 8649400
- TG (thyroglobulin): NTNU Curated; PMID 1840650
- MEF2C (myocyte enhancer factor 2C): ExTRI2; PMID 24058414
- APC (APC regulator of Wnt signaling pathway): GEREDB; PMID 18166348
- ALDH1A1 (aldehyde dehydrogenase 1 family member A1): ExTRI2; PMID 27891591
- NFIL3 (nuclear factor, interleukin 3 regulated): ExTRI2; PMID 26156959
- DEFA6 (defensin alpha 6): ExTRI2, TRRUST; PMID 19221600, 19850516, 26891258, 17709525
- RGN (regucalcin): ExTRI2; PMID 19690176
- MYCN (MYCN proto-oncogene, bHLH transcription factor): ExTRI2; PMID 19148749
